*Inositol Phosphate metabolism in Trypanosoma cruzi Dm28c
Subsystem of iIS312_Amastigote, a genome-scale metabolic model of Trypanosoma cruzi Dm28c. It holds 9 reactions and 18 genes.

1. 1-phosphatidylinositol 3-kinase
   ATP C10H12N5O13P3 + 0.01 Phosphatidyl 1D myo inositol L major -> ADP C10H12N5O10P2 + H+ + 0.01 1 Phosphatidyl 1D myo inositol 3 phosphate  (cytosol)
   Genes: TCDM_00926 or TCDM_02432 or TCDM_02474 or TCDM_06681 or TCDM_07251 or TCDM_08153 or TCDM_08154

2. Myo-inositol 1-phosphatase, EC 3.1.3.25
   H2O + 1D-myo-Inositol 1-phosphate -> Myo-Inositol + Phosphate  (cytosol)
   Genes: TCDM_03084 or TCDM_05171

3. Phosphatidylinositol 4-kinase
   ATP C10H12N5O13P3 + 0.01 Phosphatidyl 1D myo inositol L major -> ADP C10H12N5O10P2 + H+ + 0.01 1 Phosphatidyl 1D myo inositol 4 phosphate  (cytosol)
   Genes: TCDM_02509 or TCDM_04322 or TCDM_04323

4. Phosphatidylinositol 4-phosphate 5-kinase
   ATP C10H12N5O13P3 + 0.01 1 Phosphatidyl 1D myo inositol 4 phosphate -> ADP C10H12N5O10P2 + H+ + 0.01 Phosphatidylinositol 4 5 bisphosphate  (cytosol)
   Genes: TCDM_02803 or TCDM_03667

5. 1-phosphatidylinositol-4,5-bisphosphate phosphodiesterase
   H2O + 0.01 Phosphatidylinositol 4 5 bisphosphate -> 0.01 1 2 Diacylglycerol L major + H+ + 1D myo Inositol 1 4 5 trisphosphate  (cytosol)
   Genes: TCDM_00733 or TCDM_00734

6. Inositol-1,4,5-trisphosphate 5-phosphatase
   H2O + 1D myo Inositol 1 4 5 trisphosphate -> D myo Inositol 1 4 bisphosphate + Phosphate  (cytosol)
   Genes: TCDM_00697

7. D-myo-Inositol-1,4-bisphosphate 1-phosphohydrolase
   D myo Inositol 1 4 bisphosphate + H2O + 2 H+ -> 1D-myo-Inositol 4-phosphate + Phosphate  (cytosol)
   Genes: TCDM_08573

8. Myo-inositol 4-phosphatase
   H2O + 1D-myo-Inositol 4-phosphate -> 2 H+ + Myo-Inositol + Phosphate  (cytosol)
   Genes: TCDM_03084 or TCDM_05171

9. Myo-inositol 3-phosphatase
   H2O + 1D-myo-Inositol 3-phosphate -> 2 H+ + Myo-Inositol + Phosphate  (cytosol)
   Genes: TCDM_03084 or TCDM_05171